SMARCD2: innate immunity interactions
Curated in InnateDB. Organism: Homo sapiens.

- RNF2 (RING1B) physically associates with SMARCD2 (physical association). anti bait coimmunoprecipitation, epithelial cell, prostate gland, PMID 24457600